Type: chemical
Organism: Homo sapiens

Targets:
- [this chemical] down-regulates the activity of TMPRSS2 by chemical inhibition. PMID 27550352

Regulator: nafamostat
Identifier: CHEBI:135466